Organism: Homo sapiens
Source: CORUM
Cell line: hTERT-RPE1 cells
Purification: coimmunoprecipitation
Reference: PMID 26136363

Subunits (3):
- KIF17 (kinesin family member 17): Kinesin-like protein KIF17
- RAB23 (RAB23, member RAS oncogene family): Ras-related protein Rab-23
- TNPO1 (transportin 1): Transportin-1

Complex: KIF17-RAB23-TNPO1 complex
Functions: intraciliary transport; cilium assembly
